Organism: Arabidopsis thaliana
Source: iPTMnet
Note: the organism is that of the substrates

Substrates (phosphorylation sites) (4):
- AT4G31805 (WRKY family transcription factor): S235 (UniProt); S308 (UniProt); S309 (UniProt); S320 (UniProt); S321 (UniProt); S336 (UniProt); S79 (UniProt); S91 (UniProt); S94 (UniProt); T193 (UniProt); T19 (UniProt); T217 (UniProt); T233 (UniProt); T84 (UniProt); T86 (UniProt); PMID 30429609
- BASL (breaking of asymmetry in the stomatal lineage): S72 (UniProt); S85 (UniProt); S86 (UniProt); S87 (UniProt); S89 (UniProt); T91 (UniProt); PMID 30429609, 25843888
- MKK4 (mitogen-activated protein kinase kinase 4): S230 (UniProt); S6 (UniProt); T234 (UniProt); PMID 11875555, 23341468
- SPCH (basic helix-loop-helix (bHLH) DNA-binding superfamily protein): S171 (UniProt); S177 (UniProt); S181 (UniProt); S186 (UniProt); S219 (UniProt); S38 (UniProt); S43 (UniProt); S65 (UniProt); T214 (UniProt); T40 (UniProt); T44 (UniProt); PMID 22466366, 19008449

Enzyme: ASK7
